A drug

Properties:
  Formula: C11H8I3N2O4. Na
  Exact mass: 629.7520
  Mol weight: 635.89

Efficacy:
  Diagnostic aid (contrast medium, radioactive)

Interactions:
  DDI search

Name of this drug: Diatrizoate sodium I 125 (USAN)
KEGG drug D03768

Classification:
  Anatomical Therapeutic Chemical (ATC) classification > V VARIOUS > V08 CONTRAST MEDIA > V08A X-RAY CONTRAST MEDIA, IODINATED > V08AA Watersoluble, nephrotropic, high osmolar X-ray contrast media > V08AA01 Diatrizoic acid

Comment:
  ATC code: V08AA01
  Chemical structure group: DG01172
  Product (DG01172): D01940<JP/US> D02015<US>

Cross-references:
  PubChem: 17397857
  LigandBox: D03768
